Target: EEIG2
Organism: Homo sapiens
Identifier: Q5T8I3
Protein name: EEIG family member 2

Regulation collected from pathway and interaction resources:
- AR (Androgen receptor) regulates transcription of EEIG2 [HTRIdb; PMID 20610535]
- FOXP3 (Forkhead box protein P3) regulates transcription of EEIG2 [HTRIdb; PMID 20554955]

Intercellular roles and location: intracellular